# SIRT1 (sirtuin 1)

Organism: Homo sapiens
Source: OmniPath curated transcription factor targets

Targets, with the resources that list them (49):
- ABCB1 (ATP binding cassette subfamily B member 1): CollecTRI, SIGNOR, TRRUST; PMID 20713551
- ACAN (aggrecan): CollecTRI, SIGNOR, TRRUST; PMID 21337390
- ADAMTS5 (ADAM metallopeptidase with thrombospondin type 1 motif 5): CollecTRI, SIGNOR, TRRUST; PMID 21337390
- BCL11A (BCL11 transcription factor A): CollecTRI, TRRUST; PMID 15639232
- CCAR2 (cell cycle and apoptosis regulator 2): CollecTRI, TRRUST; PMID 23892437
- CCND1 (cyclin D1): CollecTRI, TRRUST; PMID 21474819
- CDH1 (cadherin 1): CollecTRI, TRRUST; PMID 21640770, 22249256
- CDKN1A (cyclin dependent kinase inhibitor 1A): CollecTRI, TRRUST; PMID 15130752, 21719763, 23474493
- CFH (complement factor H): CollecTRI, TRRUST; PMID 17558024
- CFLAR (CASP8 and FADD like apoptosis regulator): CollecTRI, TRRUST; PMID 22483777
- COL10A1 (collagen type X alpha 1 chain): CollecTRI, SIGNOR, TRRUST; PMID 21337390
- COL1A2 (collagen type I alpha 2 chain): CollecTRI, TRRUST; PMID 23079621
- CTNNB1 (catenin beta 1): CollecTRI, TRRUST; PMID 22245592
- DLL4 (delta like canonical Notch ligand 4): CollecTRI, TRRUST; PMID 20631301
- EGLN1 (egl-9 family hypoxia inducible factor 1): CollecTRI, TRRUST; PMID 22245592
- ESRRG (estrogen related receptor gamma): CollecTRI, TRRUST; PMID 19690166
- EZH2 (enhancer of zeste 2 polycomb repressive complex 2 subunit): CollecTRI, TRRUST; PMID 21703114
- FOXO3 (forkhead box O3): CollecTRI, TRRUST; PMID 17558024, 21841822
- FOXP3 (forkhead box P3): CollecTRI, TRRUST; PMID 21533107
- HBE1 (hemoglobin subunit epsilon 1): CollecTRI, TRRUST; PMID 22328728
- HIC1 (HIC ZBTB transcriptional repressor 1): CollecTRI, TRRUST; PMID 22510409
- HIF1A (hypoxia inducible factor 1 subunit alpha): CollecTRI, TRRUST; PMID 22245592
- HSF1 (heat shock transcription factor 1): CollecTRI, TRRUST; PMID 19229036, 23349863
- HSPA4 (heat shock protein family A (Hsp70) member 4): CollecTRI, TRRUST; PMID 23349863
- HYOU1 (hypoxia up-regulated 1): CollecTRI, SIGNOR, TRRUST; PMID 22564731
- ICAM1 (intercellular adhesion molecule 1): CollecTRI, TRRUST; PMID 23238746
- IL1B (interleukin 1 beta): CollecTRI, TRRUST; PMID 21245135
- LIN28A (lin-28 RNA binding posttranscriptional regulator A): CollecTRI, TRRUST; PMID 24631505
- MCL1 (MCL1 apoptosis regulator, BCL2 family member): CollecTRI, TRRUST; PMID 22483777
- MMP9 (matrix metallopeptidase 9): CollecTRI, TRRUST; PMID 19376817, 21474819
- MYC (MYC proto-oncogene, bHLH transcription factor): CollecTRI, TRRUST; PMID 22245592, 22483777
- NBN (nibrin): CollecTRI, TRRUST; PMID 18692496
- NDRG1 (N-myc downstream regulated 1): CollecTRI, TRRUST; PMID 16314423
- NOTCH1 (notch receptor 1): CollecTRI, TRRUST; PMID 23028940
- NQO1 (NAD(P)H quinone dehydrogenase 1): CollecTRI, TRRUST; PMID 20623181
- PAX6 (paired box 6): CollecTRI, TRRUST; PMID 20631301
- PER1 (period circadian regulator 1): CollecTRI, TRRUST; PMID 22149272
- PPARG (peroxisome proliferator activated receptor gamma): CollecTRI, SIGNOR, TRRUST; PMID 15850715, 21633182
- PPARGC1A (PPARG coactivator 1 alpha): CollecTRI, GOA, Pavlidis2021, SIGNOR; PMID 19553684, 21633182, 23142079
- SELE (selectin E): CollecTRI, TRRUST; PMID 21810449
- SHC1 (SHC adaptor protein 1): CollecTRI, TRRUST; PMID 21778425
- TBX3 (T-box transcription factor 3): CollecTRI, TRRUST; PMID 20631301
- TERT (telomerase reverse transcriptase): CollecTRI, GOA, TRRUST; PMID 12837246, 24416313
- TNF (tumor necrosis factor): CollecTRI, TRRUST; PMID 21245135
- TNFRSF10B (TNF receptor superfamily member 10b): CollecTRI, TRRUST; PMID 22483777
- TP53 (tumor protein p53): CollecTRI, TRRUST; PMID 15130752, 15632193, 23661372
- TP73 (tumor protein p73): CollecTRI, TRRUST; PMID 19188449
- WRN (WRN RecQ like helicase): CollecTRI, TRRUST; PMID 17996922
- XPC (XPC complex subunit, DNA damage recognition and repair factor): CollecTRI, TRRUST; PMID 21149730
